Protein: VRK1 (VRK serine/threonine kinase 1)
Species: Homo sapiens
Database: PhosphoSitePlus regulatory sites
Protein type: EC 2.7.11.1; KINASE; Kinase, protein; Protein kinase, CK1; Protein kinase, Ser/Thr (non-receptor)
UniProt: Q99986

Modified sites with a known effect (2):
- S342 phosphorylation: DDGKLDLsVVENGGL | process: cytoskeletal reorganization | note: necessary for Golgi fragmentation | PMID 19103756
- T386 phosphorylation: QTEEAIQtRSRTRKR | function: phosphorylation | note: induces phosphorylation of c-Jun and p53 | PMID 32266931
